Organism: Homo sapiens

Steps, following the curated links (steps without a link are placed after those that make their inputs):

Reaction 1: Expression of CEBPD
Inputs: CEBPD gene
Outputs: CEBPD
Compartment: nucleoplasm
Expression of the CEBPB and CEBPD transcription factors is induced by at least three factors:
1) Mitogens such as those present in fetal serum act via the Krox20 transcription factor to activate expression of CEBPB.
2) Glucocorticoids activate expression of CEBPD.
3) Hormones or drugs that increase intracellular cAMP act via pCREB to activate expression of CEBPB.
The detailed mechanisms of activation are not yet known.
PMID: 17011499
Leads to: step 5, step 4, step 3

Reaction 2: Expression of CEBPB in adipogenesis
Inputs: CEBPB gene
Outputs: CEBPB
Compartment: nucleoplasm
Activators (+): KLF4 | EGR2
Expression of the CEBPB and CEBPD transcription factors is induced by at least three factors:
1) Mitogens such as those present in fetal serum act via the Krox20 transcription factor to activate expression of CEBPB.
2) Glucocorticoids activate expression of CEBPD.
3) Hormones or drugs that increase intracellular cAMP act via pCREB to activate expression of CEBPB.
The detailed mechanisms of activation are not yet known.
As inferred from mouse, KLF4 together with EGF2 (KROX20) bind the promoter of the CEBPB gene and activate transcription.
As inferred from mouse, EGF2 (KROX20) together with KLF4 bind the promoter of the CEBPB gene and activate transcription.
PMID: 17011499
Leads to: step 5, step 11, step 4, step 3

Reaction 3: Expression of KLF5
Inputs: KLF5 gene
Outputs: KLF5
Compartment: nucleoplasm
Activators (+): CEBPB | CEBPD
Increased expression of KLF5 occurs after activation of the transcription factors CEBPB and CEBPD during differentiation and activation of KLF5 depends on CEBPB and CEBPD. Both CEBPB and CEBPD bind the promoter of the KLF5 gene upstream of the site of transcription initiation and activate transcription of KLF5.
PMID: 17011499
Leads to: step 5

Reaction 4: Expression of EBF1
Inputs: EBF1 gene
Outputs: EBF1
Compartment: nucleoplasm
Activators (+): CEBPD | CEBPB
The gene encoding transcription factor EBF1 is transcribed to yield mRNA and the mRNA is translated to yield protein in pre-adipocytes and adipocytes. Transcription of EBF1 is enhanced by CEBPB and CEBPD, which bind the EBF1 promoter.
Leads to: step 9, step 5

Reaction 5: Expression of PPARG
Inputs: PPARG gene
Outputs: PPARG
Compartment: nucleoplasm
Activators (+): KLF5 | ZNF638 | ZNF467 | EBF1 | SREBF1A,2 | CEBPD | CEBPA | ADIRF | CEBPB
Negative regulators: NF-kB complex | NR2F2 | TGFB1 [extracellular region]
The transcription factors CEBPB, CEBPD, and KLF5 simultaneously bind the PPARG promoter and synergistically activate transcription of the PPARG gene. These three factors activate transcription after initial stimulation of adipocyte differentiation but then are replaced by CEBPA within 10 days. CEBPA and other factors may be responsible for long term maintenance of PPARG expression and the differentiated state.
Pre-adipose tissue contains both the widely expressed PPARG isoform 1 mRNA and the more tissue-specific PPARG isoform 2. The PPARG isoform 2 mRNA is translated to yield PPARG isoform 2 protein, which has 505 amino acid residues (57 KDa) and is the longest of the 4 observed variants. Isoform 2 is specific to preadipose and adipose tissue (Mukherjee et al. 1997). Confusingly, the longest variant is called isoform 1 in some publications.
In mouse, by 10 days after induction of adipocyte differentiation Cebpa, but neither Cebpb nor Cebpd, is detectable at the Pparg promoter. While adipocyte differentiation can proceed without Cebpa, adipocytes differentiated from Cebpa-knockout cells are insulin insensitive due to a defect in Glut4 (Slc2a4) vesicle trafficking.
The adipogenesis regulatory factor (ADIRF, aka AFRO, APM2, C10orf116) promotes adipogenic differentiation and stimulates transcription initiation of master adipogenesis factors like PPARG and CEBPA (Ni et al. 2013).
As inferred from mouse homologs, ZNF467 (ZFP467) binds the promoter of the PPARG gene and recruits a histone deacetylase complex to activate transcription of PPARG.
Activation of PPARG transcription by CEPBA is inferred from mouse.
ZNF638 cooperates together with CEBPB and CEBPD at the promoter of the PPARG gene to activate transcription (inferred from mouse homologs).
As inferred from mouse, TGF-beta inhibits expression of PPARG.
As inferred from mouse 3T3-L1 cells, Wnt-1 and Wnt-10b inhibit PPARG expression (Ross et al. 2000, Bennett et al. 2002) by activating COUP-TFII (NR2F2) which recruits the SMRT repressor complex to the PPARG gene (Okamura et al. 2009).
As inferred from mouse, SREBP1A and SREBP2 bind to the PPARG1 and PPARG2 promoters and activate transcription.
As inferred from mouse, NF-kappaB inhibits expression of PPARG in pre-adipocytes (Chae and Kwak 2003). TNFalpha represses PPARG via NF-kappaB (Chae and Kwak 2003, Kurebayashi et al. 2001, Xing et al. 1997).
Where:
  SREBF1A,2 = any of SREBF1-1(1-490), SREBF2(1-484)
  NF-kB complex = complex of RELA, NFkB1 p50
PMID: 17011499, 9065481, 11872672, 23239344
Leads to: step 6

Reaction 6: Formation of PPARG:RXRA heterodimer (ARF6 complex)
Inputs: RXRA + PPARG
Outputs: PPARG:RXRA Heterodimer
Compartment: nucleoplasm
PPARG binds the Retinoic acid X Receptor RXRA to form a heterodimer that has transcriptional acivation activity. The complex was initially called ARF6 when discovered. PPARG binds RXRA via the C-terminus and AF-2 regions of PPARG.
Where:
  PPARG:RXRA Heterodimer = complex of RXRA, PPARG
PMID: 17011499, 17980149, 19043829
Leads to: step 7

Reaction 7: PPARG:RXRA heterodimer binds to PPARG corepressors
Inputs: NCOR1 + NCOR2 + HDAC3 + PPARG:RXRA Heterodimer
Outputs: PPARG:RXRA:Corepressor Complex
Compartment: nucleoplasm
The PPARG:RXRA heterodimer binds specific the PPRE element, two 6-bp DR-1 motifs separated by 1 nucleotide, in the promoters of target genes such as aP2/FABP4 even in the absence of fatty acid ligands that activate PPARG. When activating ligands of PPARG are absent PPARG:RXRA recruits corepressors such as NCoR2(SMRT), NCoR, and HDAC3 to maintain the target gene in an inactive state.
Where:
  PPARG:RXRA:Corepressor Complex = complex of NCOR1, NCOR2, HDAC3, PPARG:RXRA Heterodimer
PMID: 17011499, 8970730
Leads to: step 8

Reaction 8: PPARG:RXRA heterodimer binds to fatty acid-like ligands
Inputs: HELZ2 + NCOA3 + Mediator Complex (consensus) + THRAP3 + FAM120B + NCOA1 + NCOA2 + CREBBP + 2 FABP4:Ligands of PPARG + PPARGC1A + EP300 + PPARG:RXRA:Corepressor Complex
Outputs: NCOR1 + 2 FABP4 + NCOR2 + HDAC3 + PPARG:Fatty Acid:RXRA:Mediator:Coactivator Complex
Compartment: nucleoplasm
PPARG can be activated in cell cultures by adding ligands such as polyunsaturated fatty acids and certain prostanoids (prostaglandins). Endogenous fatty acids are relatively poor activators. Which ligands are most responsible for PPARG activation in the body has not yet been established. Generally, oxidized fatty acids such as 9(S')-hydroxyoctadeca-10,12-dienoic acid (9(S')-HODE) and 13(S')-HODE are more effective activators than are endogenous fatty acids. The thiazolidinedione (TZD) class of antidiabetic drugs are agonist ligands for PPARG (Lambe and Tugwood 1996).
FABP4 delivers ligands to PPARG directly. Binding of activator ligands to PPARG causes loss of corepressors such as SMRT/NCoR2, NCoR1, and HDAC3 and gain of interactions with the basal transcription machinery (Yoo et al. 2006). The TRAP220/MED1/DRIP205 subunit of the TRAP/Mediator (DRIP) complex binds directly to the LXXLL motif of PPARG and TRAP/Mediator is necessary for full transcriptional activation of target genes (Ge et al. 2008). PPARG also interacts with the MED14 subunit of the Mediator complex (Grontved et al. 2010).
Other coactivators, including NCOA1/SRC-1, NCOA2/TIF2/GRIP1, CBP, HAT/p300, and PRIP, interact with PPARG in a ligand-dependent way and enhance transcription (Gellman et al. 1999, Wallberg et al. 2003, Yang et al. 2000, Ge et al. 2002, Puigserver et al. 1999, Bugge et al. 2009, Steger et al. 2010).
The target genes of PPARG encode proteins involved in adipocyte differentiation (PGAR/ANGPTL4, PLIN, and aP2/FABP4), carbohydrate metabolism (PEPCK-C), and fatty acid transport (FAT/CD36, LPL).
Where:
  Mediator Complex (consensus) = complex of MED29, MED9, MED31, MED19, MED26, MED21, CDK19, MED16, CDK8, MED18, MED15, MED10, MED22, MED24, MED13, MED6, CCNC, MED25, MED11, MED20, MED30, MED28, MED23, MED13L, MED8, MED1, MED12, MED17, MED7, MED4, MED27, MED14
  FABP4:Ligands of PPARG = complex of FABP4, Ligands of PPARG
  Ligands of PPARG = any of 13S-HODE, 9S-HODE
  PPARG:Fatty Acid:RXRA:Mediator:Coactivator Complex = complex of HELZ2, NCOA3, Mediator Complex (consensus), THRAP3, FAM120B, NCOA1, NCOA2, CREBBP, PPARGC1A, EP300, Activated PPARG:RXRA
  Activated PPARG:RXRA = complex of PPARG:Fatty Acid Ligand, RXRA
  PPARG:Fatty Acid Ligand = complex of 2 Ligands of PPARG, PPARG
PMID: 17011499, 10075656, 19172745, 8706692, 9065481, 8970730
Leads to: step 17, step 9, step 16, step 11, step 14, step 18, step 13, step 15

Reaction 9: Expression of CEBPA
Inputs: CEBPA gene
Outputs: CEBPA
Compartment: nucleoplasm
Activators (+): PPARG:Fatty Acid:RXRA:Mediator:Coactivator Complex | EBF1
Negative regulators: TNF(77-233) [extracellular region] | TGFB1 [extracellular region] | WNT1,WNT10B [extracellular region]
The CEBPA gene is transcribed to yield mRNA and the mRNA is translated to yield protein.
As inferred from mouse, TNF-alpha inhibits expression of CEBPA in pre-adipocytes.
As inferred from mouse 3T3-L1 cells, Wnt-1 and Wnt-10b inhibit expression of CEBPA through stabillization of beta-Catenin. Wnt-10b is probably the actual regulator in vivo.
The PPARG:RXRA heterodimer bound to fatty acids activates transcription of the CEBPA gene. In mouse the Pparg:Rxra heterodimer binds the promoter of the Cebpa gene (Lefterova et al. 2008).
The activation of expression of CEBPA by EBF1 is inferred from mouse where Ebf1 directly binds one site in the Cebpa promoter and activates transcription of the Cebpa gene.
As inferred from mouse, TGF-beta inhibits expression of CEPBA in preadipocytes.
Where:
  WNT1,WNT10B = any of WNT1, WNT10B
PMID: 16380219
Leads to: step 12, step 11, step 10

Reaction 10: Expression of Leptin
Inputs: LEP gene [nucleoplasm]
Outputs: LEP [extracellular region]
Activators (+): CEBPA [nucleoplasm]
Negative regulators: PPARG:Fatty Acid:RXRA:Mediator:Coactivator Complex [nucleoplasm]
The Ob gene encoding leptin is transcribed to yield mRNA and translated to yield protein. Expression of leptin is positively regulated by C/EBPalpha (CEBPA, Miller et al. 1996, Melzner et al. 2002) and negatively regulated by PPARG in adipocytes (De Vos et al. 1996).
PPARG together with an agonist, the thiazolidinedione BRL49653, repress expression of the Ob (leptin) gene.
C/EBPalpha (CEBPA) binds the promoter of the Ob gene encoding leptin and activates transcription.
PMID: 12213831, 8643605, 8770873

Reaction 11: Expression of Adiponectin
Inputs: ADIPOQ gene [nucleoplasm]
Outputs: ADIPOQ [extracellular region]
Activators (+): PPARG:Fatty Acid:RXRA:Mediator:Coactivator Complex [nucleoplasm] | CEBPA [nucleoplasm] | CEBPB [nucleoplasm]
The Adiponectin gene is transcribed to yield mRNA and the mRNA is translated to yield protein. Expression of Adiponectin is upregulated during adipogenesis by C/EBPalpha (CEBPA), PPARG, and CEBPB (Segawa et al. 2009, Qiao et al. 2005, Iwaki et al. 2003, Kita et al. 2005).
C/EBPalpha (CEBPA) binds the promoter of the Adiponectin gene and activates transcription.
C/EBPbeta (CEBPB) binds the promoter of the Adiponectin gene and activates transcription.
The PPARG:RXRA heterodimer activated by a thiazolidinedione agonist binds the promoter of the Adiponectin gene and activates transcription.
PMID: 15919796, 15850785, 18931025, 12829629
Leads on, in another pathway, to: ADIPOQ trimer binds ADIPOR dimers

Reaction 12: Expression of GLUT4
Inputs: SLC2A4 gene (GLUT4 gene) [nucleoplasm]
Outputs: GLUT4 / SLC2A4 tetramer [plasma membrane]
Activators (+): CEBPA [nucleoplasm]
Negative regulators: PPARG:RXRA:Corepressor Complex [nucleoplasm]
The GLUT4 (SLC2A4) gene is transcribed to yield mRNA and the mRNA is translated to yield protein.
As inferred from mouse cells, C/EBPalpha (CEBPA) binds the promoter of the GLUT4 (SLC2A4) gene and activates transcription.
As inferred from mouse cells, PPARG:RXRA in the absence of fatty acid ligand binds the promoter of the GLUT4 (SLC2A4) gene and represses expression. After activation of PPARG:RXRA by fatty acid ligand the repression is relieved.
Where:
  GLUT4 / SLC2A4 tetramer = complex of 4 SLC2A4
PMID: 8325954

Reaction 13: Expression of Phosphoenolpyruvate carboxykinase 1 (PEPCK-C)
Inputs: PCK1 gene [nucleoplasm]
Outputs: PCK1 [cytosol]
Activators (+): PPARG:Fatty Acid:RXRA:Mediator:Coactivator Complex [nucleoplasm]
The PEPCK-C gene is transcribed to yield mRNA and the mRNA is translated to yield protein.
The PPARG:RXRA heterodimer bound to fatty acids activates transcription of the PEPCK-C gene. In mouse the Pparg:Rxra heterodimer binds the promoter of the Pepck-c gene (Leftovera et al. 2008).
PMID: 16380219

Reaction 14: Expression of FABP4 (aP2)
Inputs: aP2 gene (FABP4) [nucleoplasm]
Outputs: FABP4 [lipid droplet]
Activators (+): Cdk4 [nucleoplasm] | CCND3 [nucleoplasm] | PPARG:Fatty Acid:RXRA:Mediator:Coactivator Complex [nucleoplasm]
The FABP4 gene is transcribed to yield mRNA and the mRNA is translated to yield protein. Expression of FABP4 is activated during adipogenesis.
As inferred from mouse, Cdk4 interacts with PPARG and enhances transcription. Binding of the two factors was tested on the FABP4 (aP2) promoter.
The PPARG:RXRA heterodimer bound to fatty acids activates transcription of FABP4 (aP2). In mouse the Pparg:Rxra heterodimer directly binds the promoter of the Fabp4 gene (Grontveld et al. 2010, Ge et al. 2008, Lefterova et al. 2008)
As inferred from mouse, CyclinD3 interacts with PPARG and enhances transcription. Binding of the two factors was tested on the FABP4 (aP2) promoter.
PMID: 19115207, 15273253, 10425206, 20101261

Reaction 15: Expression of Perilipin (PLIN)
Inputs: PLIN1 gene [nucleoplasm]
Outputs: PLIN1 [lipid droplet]
Activators (+): PPARG:Fatty Acid:RXRA:Mediator:Coactivator Complex [nucleoplasm]
The Perilipin (PLIN) gene is transcribed to yield mRNA and the mRNA is translated to yield protein. Expression of Perilipin is upregulated during adipogenesis.
The PPARG:RXRA heterodimer bound to fatty acids activates transcription of the Perilipin (PLIN) gene. In mouse the Pparg:Rxra heterodimer binds the promoter of the Perilipin gene (Leftovera et al. 2008).
PMID: 16380219

Reaction 16: Expression of CD36 (platelet glycoprotein IV, FAT)
Inputs: CD36 gene [nucleoplasm]
Outputs: 4xPalmC-CD36 [plasma membrane]
Activators (+): PPARG:Fatty Acid:RXRA:Mediator:Coactivator Complex [nucleoplasm] | PPARA:RXRA Coactivator complex [nucleoplasm]
The Platelet glycoprotein IV gene (CD36, PAS IV, GPIV) is transcribed to yield mRNA and the mRNA is translated to yield proteind.
The PPARG:RXRA heterodimer bound to fatty acids activates transcription of the Platelet glycoprotein IV (CD36, PAS IV, GPIV) gene. In mouse the Pparg:Rxra heterodimer binds the promoter of the Platelet glycoprotein IV gene (Lefterova et al. 2008).
Where:
  4xPalmC-CD36: with S-palmitoyl-L-cysteine at 3, S-palmitoyl-L-cysteine at 464, S-palmitoyl-L-cysteine at 466, S-palmitoyl-L-cysteine at 7
  PPARA:RXRA Coactivator complex = complex of Activated PPARA:RXRA, TBL1X, TBL1XR1, Coactivators of PPARalpha
  Activated PPARA:RXRA = complex of PPARA:fatty acid (Activated PPARA), RXRA, Peroxisome Proliferator Receptor Element (PPRE)
  PPARA:fatty acid (Activated PPARA) = complex of Ligands of PPARA, PPARA
  Ligands of PPARA = any of ALA, AA, EPA, LINA, Palm
  ALA = alpha-linolenic acid
  AA = arachidonate
  EPA = all-cis-5,8,11,14,17-icosapentaenoate
  LINA = linoleic acid
  Palm = hexadecanoate
  Coactivators of PPARalpha = any of CREBBP, CARM1, MED1, NCOA1, NCOA2, NCOA6, HELZ2, SMARCD3, TGS1, CHD9, BIL
  BIL = bilirubin(2-)
PMID: 16380219
Follows, from another pathway: Fatty acid ligands activate PPARA

Reaction 17: Expression of ANGPTL4
Inputs: ANGPTL4 gene [nucleoplasm]
Outputs: ANGPTL4 [extracellular region]
Activators (+): PPARA:RXRA Coactivator complex [nucleoplasm] | PPARG:Fatty Acid:RXRA:Mediator:Coactivator Complex [nucleoplasm]
The ANGPTL4 gene is transcribed to yield mRNA and the mRNA is translated to yield protein.
The PPARG:RXRA heterodimer bound to fatty acids activates transcription of the ANGPTL4 gene. The PPARG:RXRA heterodimer binds the promoter of the ANGPTL4 gene.
PMID: 19934321, 19710929
Follows, from another pathway: Fatty acid ligands activate PPARA

Reaction 18: Expression of Lipoprotein lipase (LPL)
Inputs: LPL gene [nucleoplasm]
Outputs: LPL [extracellular region]
Activators (+): PPARG:Fatty Acid:RXRA:Mediator:Coactivator Complex [nucleoplasm]
The LPL gene is transcribed to yield mRNA and the mRNA is translated to yield protein.
The PPARG:RXRA heterodimer bound to fatty acids activates transcription of the LPL gene. In mouse the Pparg:Rxra heterodimer binds the promoter of the Lpl gene (Lefterova et al. 2008).
PMID: 16380219

Reaction 19: PPARG binds PPARG agonists
Inputs: PPARG agonists [nucleoplasm] + PPARG:RXRA:Corepressor Complex [nucleoplasm]
Outputs: PPARG:PPARG agonists [cytosol]
Peroxisome proliferator-activated receptor gamma (PPARG) is expressed mainly in fat tissue, where it regulates genes involved in fat cell (adipocyte) differentiation, fatty acid uptake and storage, and glucose uptake. PPARG is a nuclear receptor that binds peroxisome proliferators such as hypolipidemic drugs and fatty acids. Once activated by a ligand, PPARG binds to DNA specific PPAR response elements (PPRE) and modulates the transcription of its target genes. PPARG can regulate peroxisomal fatty acid beta-oxidation, adipocyte differentiation and glucose homeostasis.
Thiazolidinediones (TZDs, glitazones) are a family of drugs acting as insulin sensitizers and are only approved for the treatment of type 2 diabetes mellitus (T2DM). TZDs are PPARG agonists and act via PPARG to make cells more responsive to insulin. TZDs used to manage T2DM are rosiglitazone (Henke et al. 1998, Young et al. 1998), pioglitazone (Sakamoto et al. 2000) and troglitazone (Henke et al. 1998). Troglitazone was withdrawn in 2000 due to risk of hepatotoxicity (Graham et al. 2001) but has since been extensively studied using a variety of in vivo, in vitro and computational methods (Kassahun et al. 2001).
Where:
  PPARG agonists = any of rosiglizole, U-72107A, CS-045
  rosiglizole = rosiglitazone [Guide to Pharmacology:1056]
  U-72107A = pioglitazone [Guide to Pharmacology:2694]
  CS-045 = troglitazone [Guide to Pharmacology:2693]
  PPARG:PPARG agonists = complex of PPARG agonists, PPARG:RXRA:Corepressor Complex
PMID: 9836620, 9454824, 11170509, 11095972, 11497537

Members (84): ADIPOQ, ADIRF, ANGPTL4, CARM1, CCNC, CCND3, CD36, CDK19, CDK4, CDK8, CEBPA, CEBPB, CEBPD, CHD9, CREBBP, EBF1, EGR2, EP300, FABP4, FAM120B, HDAC3, HELZ2, KLF4, KLF5, LEP, LPL, MED1, MED10, MED11, MED12, MED13, MED13L, MED14, MED15, MED16, MED17, MED18, MED19, MED20, MED21, MED22, MED23, MED24, MED25, MED26, MED27, MED28, MED29, MED30, MED31, MED4, MED6, MED7, MED8, MED9, NCOA1, NCOA2, NCOA3, NCOA6, NCOR1, NCOR2, NFKB1, NR2F2, PCK1, PLIN1, PPARA, PPARG, PPARGC1A, RELA, RXRA, SLC2A4, SMARCD3, SREBF1, SREBF2, TBL1X, TBL1XR1, TGFB1, TGS1, THRAP3, TNF, WNT1, WNT10B, ZNF467, ZNF638

Name of the pathway: Transcriptional regulation of white adipocyte differentiation
Reactome R-HSA-381340; GO: white fat cell differentiation (GO:0050872)

Parent pathway: Adipogenesis

Adipogenesis is the process of cell differentiation by which preadipocytes become adipocytes. During this process the preadipocytes cease to proliferate, begin to accumulate lipid droplets and develop morphologic and biochemical characteristics of mature adipocytes such as hormone responsive lipogenenic and lipolytic programs. The most intensively studied model system for adipogenesis is differentiation of the mouse 3T3-L1 preadipocyte cell line by an induction cocktail of containing mitogens (insulin/IGF1), glucocorticoid (dexamethasone), an inducer of cAMP (IBMX), and fetal serum (Cao et al. 1991, reviewed in Farmer 2006). More recently additional cellular models have become available to study adipogenesis that involve almost all stages of development (reviewed in Rosen and MacDougald 2006). In vivo knockout mice lacking putative adipogenic factors have also been extensively studied. Human pathways are traditionally inferred from those discovered in mouse but are now beginning to be validated in cellular models derived from human adipose progenitors (Fischer-Posovszky et al. 2008, Wdziekonski et al. 2011).
Adipogenesis is controlled by a cascade of transcription factors (Yeh et al. 1995, reviewed in Farmer 2006, Gesta et al. 2007). One of the first observable events during adipocyte differentiation is a transient increase in expression of the CEBPB (CCAAT/Enhancer Binding Protein Beta, C/EBPB) and CEBPD (C/EBPD) transcription factors (Cao et al. 1991, reviewed in Lane et al. 1999). This occurs prior to the accumulation of lipid droplets. However, it is the subsequent inductions of CEBPA and PPARG that are critical for morphological, biochemical and functional adipocytes.
Ectopic expression of CEBPB alone is capable of inducing substantial adipocyte differentiation in fibroblasts while CEBPD has a minimal effect. CEBPB is upregulated in response to intracellular cAMP (possibly via pCREB) and serum mitogens (possibly via Krox20). CEBPD is upregulated in response to glucocorticoids. The exact mechanisms that upregulate the CEBPs are not fully known.
CEBPB and CEBPD act directly on the Peroxisome Proliferator-activated Receptor Gamma (PPARG) gene by binding its promoter and activating transcription. CEBPB and CEBPD also directly activate the EBF1 gene (and possibly other EBFs) and KLF5 (Jimenez et al. 2007, Oishi 2005). The EBF1 and KLF5 proteins, in turn bind, and activate the PPARG promoter. Other hormones, such as insulin, affect PPARG expression and other transcription factors, such as ADD1/SREBP1c, bind the PPARG promoter. This is an area of ongoing research.
During adipogenesis the PPARG gene is transcribed to yield 2 variants. The adipogenic variant 2 mRNA encodes 30 additional amino acids at the N-terminus compared to the widely expressed variant 1 mRNA.
PPARG encodes a type II nuclear hormone receptor (remains in the nucleus in the absence of ligand) that forms a heterodimer with the Retinoid X Receptor Alpha (RXRA). The heterodimer was initially identified as a complex regulating the aP2/FABP4 gene and named ARF6 (Tontonoz et al. 1994).
The PPARG:RXRA heterodimer binds a recognition sequence that consists of two hexanucleotide motifs (DR1 motifs) separated by 1 nucleotide. Binding occurs even in the absence of ligands, such as fatty acids, that activate PPARG. In the absence of activating ligands, the PPARG:RXRA complex recruits repressors of transcription such as SMRT/NCoR2, NCoR1, and HDAC3 (Tontonoz and Spiegelman 2008).
Each molecule of PPARG can bind 2 molecules of activating ligands. Although, the identity of the endogenous ligands of PPARG is unknown, exogenous activators include fatty acids and the thiazolidinedione class of antidiabetic drugs (reviewed in Berger et al. 2005, Heikkinen et al. 2007, Lemberger et al. 1996). The most potent activators of PPARG in vitro are oxidized derivatives of unsaturated fatty acids.. Upon binding activating ligands PPARG causes a rearrangement of adjacent factors: Corepressors such as SMRT/NCoR2 are lost and coactivators such as TIF2, PRIP, CBP, and p300 are recruited (Tontonoz and Spiegelman). PPARG also binds directly to the TRAP220 subunit of the TRAP/Mediator complex that recruits RNA polymerase II. Thus binding of activating ligand by PPARG causes transcription of PPARG target genes.
Targets of PPARG include genes involved in differentiation (PGAR/HFARP, Perilipin, aP2/FABP4, CEBPA), fatty acid transport (LPL, FAT/CD36), carbohydrate metabolism (PEPCK-C, AQP7, GK, GLUT4 (SLC2A4)), and energy homeostasis (LEPTIN and ADIPONECTIN) (Perera et al. 2006).
Within 10 days of differentiation CEBPB and CEBPD are no longer located at the PPARG promoter. Instead CEBPA is present. EBF1 and PPARG bind the CEBPA promoter and activate transcription of CEBPA, one of the key transcription factors in adipogenesis. A current hypothesis posits a self-reinforcing loop that maintains PPARG expression and the differentiated state: PPARG activates CEBPA and CEBPA activates PPARG. Additionally EBF1 (and possibly other EBFs) activates CEBPA, CEBPA activates EBF1, and EBF1 activates PPARG.
PMID: 17475546, 10603305, 7838715, 17060461, 16054042, 17011499, 7531665, 20054179, 18518822, 16380219, 21082419, 8970730, 15860371, 17139329, 17956727, 1840554